Pathway: tricarboxylic acid cycle
Organism: Yersinia pseudotuberculosis serotype I (strain IP32953)

Class: Carbohydrate metabolism

Sub-pathway: succinate from succinyl-CoA (ligase route)
Step 1 of 1: Succinate--CoA ligase [ADP-forming] subunit beta, gene sucC (YPTB1149), UniProt Q66DA0, EC 6.2.1.5
  succinyl-CoA + ADP + phosphate => succinate + ATP + CoA [RHEA:17661]
  succinyl-CoA + GDP + phosphate => GTP + succinate + CoA [RHEA:22120]
  Cofactors: Mg(2+)
  Evidence for the pathway: by sequence model
